phosphohistidine phosphatase (EC 3.9.1.3): catalytic mechanism

This eukaryotic enzyme dephosphorylates phosphorylated histidine residues within proteins and peptides. The enzyme acts on phosphate groups attached to both the pros- and tele-nitrogen atoms, but the pros- position is somewhat preferred (by a factor of two at the most) [PMID:19836471]. The substrate specificity depends on the amino acid sequence or structural context of the phosphohistidine in a phosphoprotein. The enzyme is also active on free phosphoramidate [PMID:12383260, PMID:19836471] and peptide-bound phospholysine [PMID:25574816].
Reference protein: 14 kDa phosphohistidine phosphatase, PHPT1 (Q9NRX4) of Homo sapiens (Human)
Reaction: water (CHEBI:15377) + N(pros)-phosphonato-L-histidine residue (CHEBI:64837) => L-histidine residue (CHEBI:29979) + hydrogenphosphate (CHEBI:43474)

Catalytic residues:
- Ala54 (Ala54 in PDB 2hw4 chain A, CATH 3.50.20.20), main-N: electrostatic stabiliser
- His53 (His53 in PDB 2hw4 chain A, CATH 3.50.20.20): proton acceptor, proton donor
- Ser94 (Ser94 in PDB 2hw4 chain A, CATH 3.50.20.20): electrostatic stabiliser
- Ala96 (Ala96 in PDB 2hw4 chain A, CATH 3.50.20.20), main-N: electrostatic stabiliser
- Arg78 (Arg78 in PDB 2hw4 chain A, CATH 3.50.20.20): electrostatic stabiliser
- Lys21 (Lys21 in PDB 2hw4 chain A, CATH 3.50.20.20): electrostatic stabiliser, modifies pKa

Mechanism proposal 1 (rating 3 of 3): The substrate binds to the protein. His53 acts as a general base to activate a water molecule, which in turn functions as a nucleophile to attack the phosphate of the substrate. The phosphate is eliminated and the substrate histidine abstracts a proton from His53 (inferred).
Step 1. His53 abstracts a proton from the nucleophilic water, which attacks the phosphate, eliminating the protein histidine intermediate.
Step 2. Inferred step in which the protein histidine intermediate abstracts a proton from the catalytic histidine residue to regenerate the active site.
Chemical components: inferred reaction step, overall product formed, bimolecular nucleophilic substitution, native state of enzyme regenerated, overall reactant used, proton transfer
References: Solution structure and catalytic mechanism of human protein histidine phosphatase 1. (PMID:18991813); Chemical phosphorylation of histidine-containing peptides based on the sequence of histone H4 and their dephosphorylation by protein histidine phosphatase. (PMID:19836471); Phosphohistidine phosphatase 1 (PHPT1) also dephosphorylates phospholysine of chemically phosphorylated histone H1 and polylysine. (PMID:25574816); Identification and characterization of a mammalian 14-kDa phosphohistidine phosphatase. (PMID:12383260); Mutational study of human phosphohistidine phosphatase: effect on enzymatic activity. (PMID:16219293); First structure of a eukaryotic phosphohistidine phosphatase. (PMID:16990267)
